References for The Tubulin (Tubulin) Family (TC 8.A.173)
========================================================

Rostovtseva, T.K., S.M. Bezrukov, and D.P. Hoogerheide. (2021). Regulation of Mitochondrial Respiration by VDAC Is Enhanced by Membrane-Bound Inhibitors with Disordered Polyanionic C-Terminal Domains. Int J Mol Sci 22:.